Tubg1 (MGI:MGI:101834)
Organism: Mus musculus
Type: Gene Ontology causal activity model

Other statements:
- Tubg1 (located in apical part of cell (part of epithelial cell)) [PMID 15958512]
- Tubg1 (located in cell leading edge (part of epithelial cell)) [PMID 15958512]
- Tubg1 (located in centriole (part of fibroblast)) [PMID 19004860]
- Tubg1 (located in centriole) [PMID 18239929]
- Tubg1 (located in centrosome (part of epithelial cell)) [PMID 15958512]
- Tubg1 (located in centrosome) [PMID 18331714]
- Tubg1 (located in ciliary basal body) [PMID 20592197]
- Tubg1 (located in cilium) [PMID 22179047]
- Tubg1 (located in cytoplasmic microtubule (part of megakaryocyte)) [PMID 18347012]
- Tubg1 (located in cytoplasmic microtubule) [PMID 14667810]
- Tubg1 (located in non-motile cilium (part of photoreceptor cell)) [PMID 20592197]
- Tubg1 (located in pericentriolar material) [PMID 12840069]
- Tubg1 (located in spindle microtubule) [PMID 14667810]